Compound: Tarennoside
KEGG compound C11654

Properties
  Formula: C16H22O9
  Exact mass: 358.1264
  Mol weight: 358.34

Classification
  Lipids > PR  Prenol lipids > PR01 Isoprenoids > PR0102 C10 isoprenoids (monoterpenes) > PR010207 Iridoid, 10-alkyliridoid and secoiridoid monoterpenoids
  Glycosides > O-glycosides > Iridoid glycosides

Cross-references
  CAS: 61081-59-2
  PubChem: 13819
  LIPIDMAPS: LMPR0102070042
  KNApSAcK: C00010709
  NIKKAJI: J20.139A
